Candidate Homo sapiens genes, from OCR of the figure and alias matching: PTPRF

Caption: Scheme of the proanthocyanidin synthesis pathway. DFR, dihydroflavonal 4-reductase; ANS, anthocyanidin synthase; LAR, leucoanthocyanidin reductase; ANR, anthocyanidin reductase.
Paper: Proanthocyanidin Synthesis in Chinese Bayberry (Myrica rubra Sieb. et Zucc.) Fruits. Liyu Shi, et al. Front Plant Sci. 2018;9:212. PMC5835688, Figure 1
Pathway figure: Scheme of the proanthocyanidin synthesis pathway
